p38 cascade ( IL-1 signaling pathway (through p38 cascade) )
Source: INOH, through Pathway Commons. Organism: Homo sapiens.
Genes (9): ATF2, MAP2K6, MAPK10, MAPK11, MAPK12, MAPK13, MAPK14, MAPK8, MAPK9
The pairs below are inferred automatically from reactions and complexes. Any citations are for those, not for the pair itself. Where INOH names a whole class, such as kinases, every member is listed, tested or not.

Network:
- MAP2K6 changes the state of MAPK14 [PMID 7535770, 7592586, 7693711, 7839144, 7914033, 7997261 and 403 more].
- MAP2K6 controls phosphorylation of MAPK10, MAPK9 [PMID 11274345, 11460167, 12217523, 12620219, 14665666]; MAPK11 [PMID 7535770, 7592586, 7693711, 8622669, 8633070, 8636072 and 35 more]; MAPK12 [PMID 7693711, 8633070, 8663524, 9430721, 9790884, 10066767 and 39 more]; MAPK13 [PMID 7693711, 8633070, 8663524, 9430721, 10066767, 10201954 and 28 more]; MAPK14 [PMID 7535770, 7592586, 7693711, 7839144, 7914033, 7997261 and 403 more]; MAPK8 [PMID 7600581, 7600582, 7652575, 8805275, 8910292, 9108083 and 23 more].
- MAPK11 controls phosphorylation of ATF2 [PMID 7535770, 7737129, 7737130, 7824938, 7839144, 10085140 and 80 more].
- MAPK12 controls phosphorylation of ATF2 [PMID 7535770, 7737129, 7737130, 7824938, 9317150, 9670022 and 70 more].
- MAPK13 controls phosphorylation of ATF2 [PMID 11274345, 12700180, 14665666, 16644098].
- MAPK14 controls phosphorylation of ATF2 [PMID 7535770, 7737129, 7737130, 7824938, 7839144, 9763608 and 84 more].